Reaction: 1,2-Diacyl-sn-glycerol(16:1(9Z)/20:5(5Z,8Z,11Z,14Z,17Z)) (MNXM1091529) + (9Z)-hexadecenoate (MNXM1107900) = Triacylglycerol (16:1(9Z)/20:5(5Z,8Z,11Z,14Z,17Z)/16:1(9Z)) (MNXM1094203) + H2O (WATER)
Not balanced or not checked.
Compounds:
- 1,2-Diacyl-sn-glycerol(16:1(9Z)/20:5(5Z,8Z,11Z,14Z,17Z)) (MNXM1091529; biggM:12dgr1619Z205n3)
- (9Z)-hexadecenoate (MNXM1107900; chebi:32372), C16H29O2, charge -1, SMILES CCCCCC/C=C\CCCCCCCC(=O)[O-]
- Triacylglycerol (16:1(9Z)/20:5(5Z,8Z,11Z,14Z,17Z)/16:1(9Z)) (MNXM1094203; biggM:tag1619Z205n31619Z)
- H2O (WATER; mnx:WATER), H2O, charge 0, SMILES [H]O[H]

The same reaction in each source database:
- BiGG: H+ + Hexadecenoate (n-C16:1) + 1,2-Diacyl-sn-glycerol(16:1(9Z)/20:5(5Z,8Z,11Z,14Z,17Z)) = H2O H2O + Triacylglycerol (16:1(9Z)/20:5(5Z,8Z,11Z,14Z,17Z)/16:1(9Z))

Names: Triacylglycerol acylhydrolase (16:1(9Z)/20:5(5Z,8Z,11Z,14Z,17Z)/16:1(9Z))

Source identifiers: BiGG TAGAH_HDE_EPA_HDE_c
MetaNetX MNXR162829
